acyl phosphatidylglycerol dodecanoyl (cpd15402) in ModelSEED biochemistry

formula C42H80O11P, charge -1, mass 791.0

BiGG apg120

Formed in:
- 2-Acyl-sn-glycero-3-phosphoethanolamine dodecanoyl + Phosphatidylglycerol didodecanoyl <=> Glycerophosphoethanolamine + acyl phosphatidylglycerol dodecanoyl (rxn08824)
- 2-Acyl-sn-glycero-3-phosphoglycerol dodecanoyl + Phosphatidylglycerol didodecanoyl <=> Glycerophosphoglycerol + acyl phosphatidylglycerol dodecanoyl (rxn08831)